Reaction: two disacharide linked murein units, tetrapeptide corsslinked tetrapeptide (A2pm->D-ala) (middle of chain) + an N-acetyl-D-glucosamine-(anhydrous)-N-acetylmuramoyl-tetrapeptide = three disacharide linked murein units (tetrapeptide crosslinked tetrapeptide (A2pm->D-ala), one uncrosslinked tetrapaptide) (middle of chain)
Not balanced or not checked.

The same reaction in each source database:
- ModelSEED: 2 H+ + three disacharide linked murein units (tetrapeptide crosslinked tetrapeptide (A2pm->D-ala), one uncrosslinked tetrapaptide) (middle of chain) = N-Acetyl-D-glucosamine(anhydrous)N-Acetylmuramyl-tetrapeptide + two disacharide linked murein units, tetrapeptide corsslinked tetrapeptide (A2pm->D-ala) (middle of chain)

Names: murein lytic transglycosylase (murein4px4p4p) (periplasm); MLTGY4pp; murein lytic transglycosylase (murein4px4p4p)

Source identifiers: ModelSEED rxn08940
MetaNetX MNXR152221
